Ambenonium
KEGG drug group DG00990

[Class]
* Neuropsychiatric agent
* DG01595  Cholinesterase inhibitor
* DG01593  Acetylcholinesterase inhibitor
* DG01719  Parasympathomimetic agent

[Members]
* C07773  Ambenonium
* D01001  Ambenonium chloride (JP19/INN)  <JP>

[Comment]
* ATC code: N07AA30
